A drug

Properties
  Formula: C37H48N4O8S2
  Exact mass: 740.2914
  Mol weight: 740.93

Efficacy
  Hepatoprotectants, Bile acid transporter (ASBT/IBAT) inhibitor

Targets
  SLC10A2 (ASBT, IBAT)

Pathways of the targets
  Bile secretion (hsa04976)

Metabolism
  Transporter: ABCB1

Class
  Transporter substrate
  DG01665  ABCB1 substrate

This drug is Odevixibat (USAN).
KEGG drug D11716

Classification
  Anatomical Therapeutic Chemical (ATC) classification > A ALIMENTARY TRACT AND METABOLISM > A05 BILE AND LIVER THERAPY > A05A BILE THERAPY > A05AX Other drugs for bile therapy > A05AX05 Odevixibat
  USP drug classification > Gastrointestinal Agents > Gastrointestinal Agents, Other > Odevixibat
  Drug groups > Transporter substrate > DG01665  ABCB1 substrate > DG03339  Odevixibat
  Target-based classification of drugs > Transporters > Solute carrier family > SLC10 > SLC10A2 (ASBT, IBAT)
  Drug metabolizing enzymes and transporters [br08309.html] > Drug transporters

Comment
  Treatment of cholestatic liver disease
  Bylvay may not be effective in PFIC type 2 patients with ABCB11 variants resulting in non-functional or complete absence of bile salt export pump protein (BSEP-3).
  ATC code: A05AX05
  Chemical structure group: DG03339
  Product (DG03339): D13092<JP/US>

Cross-references
  CAS: 501692-44-0
  PubChem: 405226582
